EIF5B: pathway-derived functional interactions
Reactome functional interaction network. Organism: Homo sapiens.

EIF5B is functionally linked, without direction, to [same complex, shared input] FAU, RPL10, RPL10A, RPL11, RPL12, RPL13, RPL13A, RPL14, RPL15, RPL17, RPL18, RPL18A, RPL19, RPL21, RPL22, RPL23, RPL23A, RPL24, RPL26, RPL27, RPL27A, RPL28, RPL29, RPL3, RPL30, RPL31, RPL32, RPL34, RPL35, RPL35A, RPL36, RPL36A, RPL37, RPL37A, RPL38, RPL39, RPL4, RPL41, RPL5, RPL6, RPL7, RPL7A, RPL8, RPL9, RPLP0, RPLP1, RPLP2, RPS10, RPS11, RPS12, RPS13, RPS14, RPS15, RPS15A, RPS16, RPS17, RPS18, RPS19, RPS2, RPS20, RPS21, RPS23, RPS24, RPS25, RPS26, RPS27, RPS27A, RPS28, RPS29, RPS3, RPS3A, RPS4X, RPS4Y1, RPS5, RPS6, RPS7, RPS8, RPS9, RPSA, UBA52.